MNXR161803: Phospholipid: diacylglycerol acyltransferase (18:1(9Z)/20:5(5Z,8Z,11Z,14Z,17Z)/20:5(5Z,8Z,11Z,14Z,17Z))

Reaction: 1,2-Diacyl-sn-glycerol(18:1(9Z)/20:5(5Z,8Z,11Z,14Z,17Z)) (MNXM1091549) + Phosphatidylethanolamine(14:0/20:5(5Z,8Z,11Z,14Z,17Z)) (MNXM1093843) = Triacylglycerol (18:1(9Z)/20:5(5Z,8Z,11Z,14Z,17Z)/20:5(5Z,8Z,11Z,14Z,17Z)) (MNXM1094218) + 1-tetradecanoyl-sn-glycero-3-phosphoethanolamine (MNXM1369092)
Not balanced or not checked.
Compounds:
- 1,2-Diacyl-sn-glycerol(18:1(9Z)/20:5(5Z,8Z,11Z,14Z,17Z)) (MNXM1091549; biggM:12dgr1819Z205n3)
- Phosphatidylethanolamine(14:0/20:5(5Z,8Z,11Z,14Z,17Z)) (MNXM1093843; biggM:pe140205n3)
- Triacylglycerol (18:1(9Z)/20:5(5Z,8Z,11Z,14Z,17Z)/20:5(5Z,8Z,11Z,14Z,17Z)) (MNXM1094218; biggM:tag1819Z205n3205n3)
- 1-tetradecanoyl-sn-glycero-3-phosphoethanolamine (MNXM1369092; chebi:84299), C19H40NO7P, charge 0, SMILES CCCCCCCCCCCCCC(=O)OC[C@@H](O)COP(=O)([O-])OCC[NH3+]

The same reaction in each source database:
- BiGG PLDAGAT_OLE_EPA_EPA_PE_9_c (Phospholipid: diacylglycerol acyltransferase (18:1(9Z)/20:5(5Z,8Z,11Z,14Z,17Z)/20:5(5Z,8Z,11Z,14Z,17Z))): 1-Acyl-sn-glycero-3-phosphoethanolamine (n-C14:0) + Triacylglycerol (18:1(9Z)/20:5(5Z,8Z,11Z,14Z,17Z)/20:5(5Z,8Z,11Z,14Z,17Z)) = 1,2-Diacyl-sn-glycerol(18:1(9Z)/20:5(5Z,8Z,11Z,14Z,17Z)) + Phosphatidylethanolamine(14:0/20:5(5Z,8Z,11Z,14Z,17Z))
